Ligand: Kiss1
Organism: Mus musculus
Protein name: Metastasis-suppressor KiSS-1

Receptors in cell-cell communication lists:
- Kiss1r (KiSS-1 receptor): listed by Baccin 2020, Cain 2020, CellChatDB v2, ConnectomeDB2025, LIANA mouse consensus, NicheNet v1, OmniPath ligrecextra, Skelly 2018, Yuzwa 2016; KISS1 signalling; secreted signaling; KEGG: mmu04080; stimulation; secreted ligand; curators' verdict: not expressed; PMID 11385580, 11457843, 12879005, 15665093, 24900254, 12944565
- Mmp24 (Matrix metalloproteinase-24): listed by Baccin 2020, Cain 2020, LIANA mouse consensus, OmniPath ligrecextra, Skelly 2018; secreted ligand; curators' verdict: not expressed; PMID 12879005
- Npffr1: listed by ConnectomeDB2025, NicheNet v1; inferred from the human pair; predicted; PMID 24900254
- Npffr2 (Neuropeptide FF receptor 2): listed by ConnectomeDB2025, NicheNet v1; inferred from the human pair; predicted; PMID 24900254
- Agtr1a (Type-1 angiotensin II receptor A): listed by NicheNet v1; predicted
- Avpr1a (Vasopressin V1a receptor): listed by NicheNet v1; predicted
- Avpr1b (Vasopressin V1b receptor): listed by NicheNet v1; predicted
- Bdkrb1 (B1 bradykinin receptor): listed by NicheNet v1; predicted
- Bdkrb2 (B2 bradykinin receptor): listed by NicheNet v1; predicted
- Cckar (Cholecystokinin receptor type A): listed by NicheNet v1; predicted
- Cckbr (Gastrin/cholecystokinin type B receptor): listed by NicheNet v1; predicted
- Ednra (Endothelin-1 receptor): listed by NicheNet v1; predicted
- Ednrb (Endothelin receptor type B): listed by NicheNet v1; predicted
- F2r (Proteinase-activated receptor 1): listed by NicheNet v1; predicted
- F2rl1 (Proteinase-activated receptor 2): listed by NicheNet v1; predicted
- F2rl2 (Proteinase-activated receptor 3): listed by NicheNet v1; predicted
- F2rl3 (Proteinase-activated receptor 4): listed by NicheNet v1; predicted
- Fpr2 (Formyl peptide receptor 2): listed by NicheNet v1; predicted
- Gcgr (Glucagon receptor): listed by NicheNet v1; predicted
- Ghsr (Growth hormone secretagogue receptor type 1): listed by NicheNet v1; predicted
- Gnrhr (Gonadotropin-releasing hormone receptor): listed by NicheNet v1; predicted
- Grpr (Gastrin-releasing peptide receptor): listed by NicheNet v1; predicted
- Hcrtr1 (Orexin/Hypocretin receptor type 1): listed by NicheNet v1; predicted
- Hcrtr2 (Orexin receptor type 2): listed by NicheNet v1; predicted
- Hrh1 (Histamine H1 receptor): listed by NicheNet v1; predicted
- Htr2a (5-hydroxytryptamine receptor 2A): listed by NicheNet v1; predicted
- Htr2b (5-hydroxytryptamine receptor 2B): listed by NicheNet v1; predicted
- Htr2c (5-hydroxytryptamine receptor 2C): listed by NicheNet v1; predicted
- Lpar1 (Lysophosphatidic acid receptor 1): listed by NicheNet v1; predicted
- Lpar2 (Lysophosphatidic acid receptor 2): listed by NicheNet v1; predicted
- Lpar4 (Lysophosphatidic acid receptor 4): listed by NicheNet v1; predicted
- Mchr1 (Melanin-concentrating hormone receptor 1): listed by NicheNet v1; predicted
- Nmbr (Neuromedin-B receptor): listed by NicheNet v1; predicted
- Nmur1 (Neuromedin-U receptor 1): listed by NicheNet v1; predicted
- Nmur2 (Neuromedin-U receptor 2): listed by NicheNet v1; predicted
- Npsr1 (Neuropeptide S receptor): listed by NicheNet v1; predicted
- Ntsr1 (Neurotensin receptor type 1): listed by NicheNet v1; predicted
- Ntsr2 (Neurotensin receptor type 2): listed by NicheNet v1; predicted
- Oxtr (Oxytocin receptor): listed by NicheNet v1; predicted
- Prokr1 (Prokineticin receptor 1): listed by NicheNet v1; predicted
- Prokr2 (Prokineticin receptor 2): listed by NicheNet v1; predicted
- Qrfpr (Pyroglutamylated RF-amide peptide receptor): listed by NicheNet v1; predicted
- Tacr1 (Substance-P receptor): listed by NicheNet v1; predicted
- Tacr2 (Substance-K receptor): listed by NicheNet v1; predicted
- Tacr3 (Neuromedin-K receptor): listed by NicheNet v1; predicted
- Trhr (Thyrotropin-releasing hormone receptor): listed by NicheNet v1; predicted
- Uts2r (Urotensin-2 receptor): listed by NicheNet v1; predicted
- Xcr1 (Chemokine XC receptor 1): listed by NicheNet v1; predicted